# TMEM161A
Organism: Homo sapiens
Identifier: Q9NX61
Protein name: Transmembrane protein 161A

Regulation collected from pathway and interaction resources:
- GPR37 (Prosaposin receptor GPR37) acts on TMEM161A [Cellinker; PMID 28298427]

Intercellular roles and location: adhesion, cell adhesion, cell surface, intracellular, plasma membrane, transmembrane